EC 1.6.5.6: p-benzoquinone reductase (NADPH)

Class: Oxidoreductases (EC 1.-.-.-) > Acting on NADH or NADPH (EC 1.6.-.-) > With a quinone or similar compound as acceptor (EC 1.6.5.-)
Reaction catalysed:
- 1,4-benzoquinone + NADPH + H(+) = hydroquinone + NADP(+)
Rhea reactions: 1,4-benzoquinone + NADPH + H(+) = hydroquinone + NADP(+) (RHEA:23488)
Comments:
- Involved in the 4-nitrophenol degradation pathway in bacteria.
Cofactors recorded on its proteins: FMN (1)
Pathways recorded on its proteins:
- Xenobiotic degradation; 4-nitrophenol degradation (1)

Swiss-Prot proteins (1 in 1 organisms):
- Pseudomonas sp. (strain WBC-3): pnpB (C1I202)
